DPH1 (SGD:S000001365)
GO-CAM causal activity model. Organism: Saccharomyces cerevisiae S288C.

Annotated activities:
- DPH1 acts in protein histidyl modification to diphthamide [mutant phenotype: PMID 15485916]
- DPH1 has no recorded molecular function [no data found: GO_REF:0000015]
Other statements:
- DPH1 (located in cytoplasm) [high throughput direct assay: PMID 11914276]